Phosphatidylethanolamine Biosynthesis PE(13M5/13M5) (SMP0030392, PW031274)

Organism: Homo sapiens
Category: Metabolite Pathway / Metabolic

Summary
Phosphatidylethanolamines (PE) are a class of phospholipids that incorporate a phosphoric acid headgroup into a diacylglycerol backbone. They are the second most abundant phospholipid in eukaryotic cell membranes, and contrary to phosphatidylcholine, it is concentrated with phosphatidylserine in the cell membrane's inner leaflet. In Homo sapiens, there exist two phosphatidylethanolamine biosynthesis pathways. In the visualization, all enzymes that are dark green in colour are membrane-localized. The first pathway synthesizes phosphatidylethanolamine from ethanolamine via the Kennedy pathway. First, the cytosol-localized enzyme choline/ethanolamine kinase catalyzes the conversion of choline into phosphocholine. Second, choline-phosphate cytidylyltransferase, localized to the endoplasmic reticulum membrane, catalyzes the conversion of phosphocholine to CDP-choline. Last, choline/ethanolaminephosphotransferase catalyzes phosphatidylcholine biosynthesis from CDP-choline. It requires either magnesium or manganese ions as cofactors. Phosphatidylethanolamine is also synthesized from phosphatidylserine at the mitochondrial inner membrane by phosphatidylserine decarboxylase. Phosphatidylserine, itself, is synthesized using a base-exchange reaction with phosphatidylcholine. This reaction is catalyzed by phosphatidylserine synthase which is located in the endoplasmic reticulum membrane.

Reactions
1. L-Serine + PC(13M5/13M5) => PS(13M5/13M5) + Choline; enzyme: Phosphatidylserine synthase 1 (PTDSS1); EC 2.7.8.-
2. PS(13M5/13M5) => PE(13M5/13M5) + Carbon dioxide; enzyme: Phosphatidylserine decarboxylase proenzyme (PISD)
3. Ethanolamine + Adenosine triphosphate => Adenosine diphosphate + Hydrogen Ion + O-Phosphoethanolamine; enzyme: Choline kinase alpha (CHKA); EC 2.7.1.82
4. Cytidine triphosphate + O-Phosphoethanolamine => CDP-Ethanolamine + Pyrophosphate; enzyme: Ethanolamine-phosphate cytidylyltransferase (PCYT2); EC 2.7.7.14
5. CDP-Ethanolamine + DG(13M5/13M5/0:0) => Cytidine monophosphate + PE(13M5/13M5); enzyme: Choline/ethanolaminephosphotransferase 1 (CEPT1)

Linked pathways
Phosphatidylcholine Biosynthesis via PC(13M5/13M5)

Proteins
Phosphatidylserine synthase 1 (PTDSS1, P48651); Phosphatidylserine decarboxylase proenzyme (PISD, Q9UG56); Ethanolamine-phosphate cytidylyltransferase (PCYT2, Q99447); Choline/ethanolaminephosphotransferase 1 (CEPT1, Q9Y6K0); Choline kinase alpha (CHKA, P35790)

Metabolites
Adenosine diphosphate; Adenosine triphosphate; CDP-Ethanolamine; Carbon dioxide; Choline; Cytidine monophosphate; Cytidine triphosphate; DG(13M5/13M5/0:0); Ethanolamine; Hydrogen Ion; L-Serine; O-Phosphoethanolamine; PC(13M5/13M5); PE(13M5/13M5); PS(13M5/13M5); Pyrophosphate

References
PMID 22791820, PMID 10893425, PMID 19915674, PMID 1618328, PMID 16554811, PMID 15489334, PMID 9083101, PMID 14702039